MNXR186178: reaction in the MetaNetX namespace

Reaction: (5Z,8Z,11Z,14Z)-eicosatetraenoate (MNXM1107770) + Reduced flavin (MNXM728242) + O2 (MNXM735438) = 14,15-epoxy-(5Z,8Z,11Z)-eicosatrienoate (MNXM6053) + Flavin (MNXM729101) + H2O (WATER)
Not balanced or not checked.
Compounds:
- (5Z,8Z,11Z,14Z)-eicosatetraenoate (MNXM1107770; chebi:32395), C20H31O2, charge -1, SMILES CCCCC/C=C\C/C=C\C/C=C\C/C=C\CCCC(=O)[O-]
- Reduced flavin (MNXM728242; seedM:cpd21035), C12H11N4O2*, charge 0, SMILES [*]N1C2=CC(C)=C(C)C=C2NC2C(=O)NC(=O)N=C21
- O2 (MNXM735438; chebi:15379), O2, charge 0, SMILES O=O
- 14,15-epoxy-(5Z,8Z,11Z)-eicosatrienoate (MNXM6053; chebi:84024), C20H31O3, charge -1, SMILES CCCCCC1OC1C/C=C\C/C=C\C/C=C\CCCC(=O)[O-]
- Flavin (MNXM729101; seedM:cpd11630), C12H9N4O2*, charge 0, SMILES [*]N1C2=CC(C)=C(C)C=C2N=C2C(=O)NC(=O)N=C21
- H2O (WATER; mnx:WATER), H2O, charge 0, SMILES [H]O[H]

The same reaction in each source database:
- ModelSEED rxn45228: O2 + Arachidonate + Reduced flavin = H2O + H+ + 14,15-EET + Flavin
